Reaction catalysed:
- a phosphate monoester + H2O = an alcohol + phosphate
Rhea reactions: a phosphate monoester + H2O = an alcohol + phosphate (RHEA:15017)
Cofactors recorded on its proteins: Zn(2+) (30), Mg(2+) (26), Ca(2+) (14)

Swiss-Prot proteins (37 in 25 organisms):
- Bacillus subtilis (strain 168): phoB (P19405), phoA (P19406), phoD (P42251)
- Bombyx mori (Silk moth): Alp-m (P29523)
- Bos taurus (Bovine): ALPI (P19111), ALPL (P09487)
- Deinagkistrodon acutus (Hundred-pace snake) (Agkistrodon acutus): P86348
- Drosophila melanogaster (Fruit fly): Alp4 (Q24238)
- Elizabethkingia meningoseptica (Chryseobacterium meningosepticum): pafA (Q9KJX5)
- Escherichia coli (strain K12): phoA (P00634)
- Escherichia fergusonii (strain ATCC 35469 / DSM 13698 / CCUG 18766 / IAM 14443 / JCM 21226 / LMG 7866 / NBRC 102419 / NCTC 12128 / CDC 0568-73): phoA (P21948)
- Felis catus (Cat) (Felis silvestris catus): ALPL (Q29486)
- Gadus morhua (Atlantic cod): P83456
- Gallus gallus (Chicken): ALPL (Q92058)
- Homo sapiens (Human): ALPP (P05187), ALPI (P09923), ALPG (P10696), ALPL (P05186)
- Lysobacter enzymogenes: phoA (Q05205)
- Mus musculus (Mouse): Iap (P24822), Alpg (P24823), Alpl (P09242)
- Prevotella intermedia: P81800
- Pseudomonas aeruginosa: phoA2 (K4LAH1)
- Pseudomonas aeruginosa (strain ATCC 15692 / DSM 22644 / CIP 104116 / JCM 14847 / LMG 12228 / 1C / PRS 101 / PAO1): phoA (P35483), lapA (P35482)
- Pseudomonas aeruginosa (strain UCBPP-PA14): phoA (Q02QC9), phoA2 (Q02HI0)
- Rattus norvegicus (Rat): Alpi (P15693), P51740, Alpl (P08289)
- Saccharomyces cerevisiae (strain ATCC 204508 / S288c) (Baker's yeast): PHO8 (P11491)
- Schizosaccharomyces pombe (strain 972 / ATCC 24843) (Fission yeast): SPBC14F5.13c (O60109)
- Serratia marcescens: phoA (P19147)
- Sphingomonas sp: phoK (A1YYW7)
- Synechococcus elongatus (strain ATCC 33912 / PCC 7942 / FACHB-805) (Anacystis nidulans R2): phoV (Q55320)
- Zymomonas mobilis subsp. mobilis (strain ATCC 31821 / ZM4 / CP4): phoD (Q5NNZ8)

This is EC 3.1.3.1, alkaline phosphatase.
Other names: alkaline phosphomonoesterase; glycerophosphatase; phosphomonoesterase
Class: Hydrolases (EC 3.-.-.-) > Acting on ester bonds (EC 3.1.-.-) > Phosphoric monoester hydrolases (EC 3.1.3.-)
Comments:
- Active at a high pH optimum.
- Wide specificity.
- Also catalyzes transphosphorylations.
- Some enzymes hydrolyze diphosphate (cf. EC 3.6.1.1).
